Pathway figure: Pathways of drug fate from domestic households to the environment
Paper: Household Disposal of Pharmaceuticals as a Pathway for Aquatic Contamination in the United Kingdom. Jonathan P. Bound, et al. Environ Health Perspect. 2005 Dec;113(12):1705-1711. PMC1314909, F1
